Reaction: glycyl group (MNXM105413) + L-methionine (MNXM738804) = an N-terminal-L-methionyl-glycyl-[protein] (MNXM167046) + H2O (WATER)
Not balanced or not checked.

The same reaction in each source database:
- MetaCyc: an N-terminal-L-methionyl-glycyl-[protein] + H2O => an N-terminal glycyl-[protein] + L-methionine

Names: methionyl aminopeptidase
EC numbers: 3.4.11.18 (methionyl aminopeptidase)
Source identifiers: MetaCyc RXN-17875
MetaNetX MNXR121227
